Cd_lifetime_Gastellu (SBML model, repository fair-pbk/pbk-cd)

Organism: Mammalia

Compartments: metallothionein; liver ; kidney ; feces ; urine ; gut ; lung ; blood plasma ; red blood cells ; Rest of the body 

Species
- amount of chemical in gut [gut]: symbol AGut; initial 0
- amount of chemical in liver [liver]: symbol ALiver; initial 0
- amount of chemical in kidney [kidney]: symbol AKidney; initial 0
- Amount in lungs [lung]: symbol ALung; initial 0
- Amount in urine [urine]: symbol AUrine; initial 0
- Amount in feces [feces]: symbol AFeces; initial 0
- amount of chemical in plasma [blood plasma]: symbol APlasma; initial 0
- Amount in red blood cells [red blood cells]: symbol ARBC; initial 0
- Amount in metallothionein [metallothionein]: symbol AMetallothionein; initial 0
- Rest of the body [Rest of the body]: symbol AOthers; initial 0

Reactions
1. _J0: amount of chemical in gut [gut] <=> amount of chemical in plasma [blood plasma]
   rate = Gut_Plasma
2. _J1: amount of chemical in gut [gut] <=> Amount in metallothionein [metallothionein]
   rate = AGut * Ka * Fabs - Gut_Plasma
3. _J2: amount of chemical in gut [gut] <=> Amount in feces [feces]
   rate = AGut * Ka * (1 - Fabs)
4. _J3: Amount in lungs [lung] <=> amount of chemical in plasma [blood plasma]
   rate = Lung_Plasma
5. _J4: Amount in lungs [lung] <=> Amount in metallothionein [metallothionein]
   rate = ALung * K_Inhalation_Uptake - Lung_Plasma
6. _J5: Amount in lungs [lung] <=> amount of chemical in gut [gut]
   rate = ALung * K_Lung_Intestine
7. _J6: amount of chemical in plasma [blood plasma] <=> Rest of the body [Rest of the body]
   rate = APlasma * K_Plasma_Others
8. _J7: amount of chemical in plasma [blood plasma] <=> Amount in red blood cells [red blood cells]
   rate = APlasma * K_Plasma_RBC
9. _J8: amount of chemical in plasma [blood plasma] <=> Amount in feces [feces]
   rate = APlasma * K_Plasma_Feces
10. _J9: amount of chemical in plasma [blood plasma] <=> amount of chemical in liver [liver]
   rate = APlasma * K_Plasma_Liver
11. _J10: Amount in red blood cells [red blood cells] <=> Amount in metallothionein [metallothionein]
   rate = ARBC * K_RBC_Metallothionein
12. _J11: Amount in metallothionein [metallothionein] <=> amount of chemical in kidney [kidney]
   rate = AMetallothionein * K_Metallothionein_Kidney
13. _J12: Amount in metallothionein [metallothionein] <=> Amount in urine [urine]
   rate = AMetallothionein * (1 - K_Metallothionein_Kidney)
14. _J13: amount of chemical in liver [liver] <=> amount of chemical in plasma [blood plasma]
   rate = ALiver * K_Liver_Plasma
15. _J14: amount of chemical in liver [liver] <=> Amount in metallothionein [metallothionein]
   rate = ALiver * K_Liver_Metallothionein
16. _J15: amount of chemical in liver [liver] <=> Amount in feces [feces]
   rate = ALiver * K_Liver_Feces
17. _J16: amount of chemical in kidney [kidney] <=> amount of chemical in plasma [blood plasma]
   rate = AKidney * K_Kidney_Plasma
18. _J17: amount of chemical in kidney [kidney] <=> Amount in urine [urine]
   rate = AKidney * K_Kidney_Urine
19. _J18: Rest of the body [Rest of the body] <=> amount of chemical in plasma [blood plasma]
   rate = AOthers * K_Others_Plasma

Rules and equations
- Metallothionein = VMetallothionein
- Liver = VLiver
- Kidney = VKidney
- Feces = VFeces
- Urine = VUrine
- Gut = VGut
- Lung = VLung
- Plasma = VPlasma
- RBC = VRBC
- Others = VOthers
- d(Age)/dt = 1 / 365
- BW = deltaBW * f_BW(Age, Sex, BWBirth)
- deltaBW = BWRef / f_BW(AgeRef, Sex, BWBirth)
- VBloodc = f_VBloodc(Age, Sex)
- VLiverc = f_VLiverc(Age, Sex)
- VKidneyc = f_VKidneyc(Age, Sex)
- VGutc = {0.0021 if Sex = 1; otherwise 0.0023}
- VLungc = {0.0068 if Sex = 1; otherwise 0.007}
- VLiver = VLiverc * BW
- VKidney = VKidneyc * BW
- VFeces = 1
- VUrine = 1
- VGut = VGutc * BW
- VLung = VLungc * BW
- VBlood = VBloodc * BW
- VPlasma = VBlood * (1 - HCT)
- VRBC = VBlood * HCT
- VOthers = BW * (1 - VLiverc - VKidneyc - VGutc - VLungc - VBloodc)
- K_Metallothionein_Kidney = f_Metallothionein_Kidney(Age, K_Metallothionein_Kidney_U30)
- K_Kidney_Urine = f_Kidney_Urine(Age, K_Kidney_Urine_U30, Increase_Cd_Urine)
- Uptake = AGut * Ka * Fabs + ALung * K_Inhalation_Uptake
- Uptake_Metallothionein = F_Uptake_Metallothionein * Uptake
- Gut_Plasma_NoLimit = (1 - F_Uptake_Metallothionein) * AGut * Ka * Fabs
- Gut_Plasma_Limit = AGut * Ka * Fabs + ALung * K_Lung_Intestine * Fabs - Max_Metallothionein * AGut * Ka * Fabs / Uptake
- Gut_Plasma = {Gut_Plasma_NoLimit if Uptake_Metallothionein < Max_Metallothionein; otherwise Gut_Plasma_Limit}
- Lung_Plasma_NoLimit = (1 - F_Uptake_Metallothionein) * ALung * K_Inhalation_Uptake
- Lung_Plasma_Limit = ALung * K_Inhalation_Uptake - Max_Metallothionein * ALung * K_Inhalation_Uptake / Uptake
- Lung_Plasma = {Lung_Plasma_NoLimit if Uptake_Metallothionein < Max_Metallothionein; otherwise Lung_Plasma_Limit}

Functions
- f_BW_male(Age, BW_birth) = {76 if Age > 79; otherwise BW_birth + 0.75182 * Age * 12 - 0.0202379 * (Age * 12)^2 + 0.000292168 * (Age * 12)^3 - 2.06762e-06 * (Age * 12)^4 + 8.469e-09 * (Age * 12)^5 - 2.18843e-11 * (Age * 12)^6 + 3.69978e-14 * (Age * 12)^7 - 4.09908e-17 * (Age * 12)^8 + 2.8748e-20 * (Age * 12)^9 - 1.15973e-23 * (Age * 12)^10 + 2.0526e-27 * (Age * 12)^11}
- f_BW_female(Age, BW_birth) = {68 if Age > 79; otherwise BW_birth + 0.686646 * Age * 12 - 0.0194991 * (Age * 12)^2 + 0.00031311 * (Age * 12)^3 - 2.46665e-06 * (Age * 12)^4 + 1.11322e-08 * (Age * 12)^5 - 3.1314e-11 * (Age * 12)^6 + 5.69374e-14 * (Age * 12)^7 - 6.70695e-17 * (Age * 12)^8 + 4.94786e-20 * (Age * 12)^9 - 2.07925e-23 * (Age * 12)^10 + 3.80037e-27 * (Age * 12)^11}
- f_BW(Age, Sex, BW_birth) = {f_BW_male(Age, BW_birth) if Sex = 1; otherwise f_BW_female(Age, BW_birth)}
- f_Metallothionein_Kidney(Age, K_Metallothionein_Kidney_U30) = {K_Metallothionein_Kidney_U30 if Age < 30; otherwise K_Metallothionein_Kidney_U30 - K_Metallothionein_Kidney_U30 / 3 * (Age - 30) / 50}
- f_Kidney_Urine(Age, K_Kidney_Urine_U30, Increase_Cd_Urine) = {K_Kidney_Urine_U30 if Age < 30; otherwise K_Kidney_Urine_U30 + Increase_Cd_Urine * (Age - 30)}
- f_HCT(Age, HCT_infant, HCT_adult) = {HCT_infant if Age <= 2; otherwise {1.12815e-06 * Age^3 - 0.000172362 * Age^2 + 0.00815264 * Age + 0.327363 if Age < 18; otherwise HCT_adult}}
- f_VLiverc(Age, Sex) = {{0.0247 + (0.0409 - 0.0247) * exp((-0.218) * Age) if Age <= 79; otherwise 0.0247 + 5.3715e-10} if Sex = 1; otherwise {0.0233 + (0.038 - 0.0233) * exp((-0.122) * Age) if Age <= 79; otherwise 0.0233 + 9.58489e-07}}
- f_VKidneyc(Age, Sex) = {{0.0042 + (0.00767 - 0.0042) * exp((-0.206) * Age) if Age <= 79; otherwise 0.0042 + 2.96907e-10} if Sex = 1; otherwise {0.0046 + (0.00709 - 0.0046) * exp((-0.221) * Age) if Age <= 79; otherwise 0.0046 + 6.51406e-11}}
- f_VBloodc(Age, Sex) = {{(-0.027) * Age + 0.077 if Age < 1; otherwise 0.0761 / (1 + exp((-0.683) * Age + 0.946))} if Sex = 1; otherwise {(-0.0273) * Age + 0.0771 if Age < 1; otherwise {3.28e-05 * Age^3 - 0.00121 * Age^2 + 0.0124 * Age + 0.0386 if Age < 14.0197; otherwise 0.065}}}

Parameters
Age (age) = 18 31557600*second; Sex (sex (1=male, 2=female)) = 1 dimensionless; BWBirth (body weight at birth) = 3.93843 10^3 gram; AgeRef (current age of reference indvididual in simulation) = 0 31557600*second; BWRef (body weight of reference indvididual in simulation) = 3.93843 10^3 gram; HCT_infant (Hematocrit at infant age (<=2 years)) = 0.359 dimensionless; HCT_adult (Hematocrit at adult age (>=18 years)) = 0.424845 dimensionless; HCT (Hematocrit) = 0.425 dimensionless; VMetallothionein (Volume of fraction of metallothionein in liver cytosol) = 0.5 dimensionless; Fabs (Fraction absorbed in intestine) = 0.048 dimensionless; Ka (Transfer from intestine to total uptake) = 0.05 86400*second^-1; K_Inhalation_Uptake (Transfer from lung to total intake) = 0.05 86400*second^-1
K_Lung_Intestine (Rate of absorption from Lung to intestine) = 0.005 86400*second^-1; F_Uptake_Metallothionein (Fraction of uptake pool transferred to metallothionein) = 0.25 dimensionless; Max_Metallothionein (Maximal dose in metallothionein added daily) = 1 10^-6 gram 86400*second^-1; K_Plasma_Others (Transfer from plasma to the rest of the body) = 0.44 86400*second^-1; K_Others_Plasma (Transfer from rest of the body to plasma) = 0.00014 86400*second^-1; K_Plasma_Feces (Transfer from plasma to feces) = 0.27 86400*second^-1; K_Plasma_Liver (Transfer from plasma to liver) = 0.25 86400*second^-1; K_Liver_Plasma (Transfer from liver to plasma) = 3e-05 86400*second^-1; K_Liver_Metallothionein (Transfer from liver to metallothionein) = 0.00016 86400*second^-1; K_Liver_Feces (Transfer from liver to feces) = 5e-05 86400*second^-1; K_RBC_Metallothionein (Transfer from reb blood cells to metallothionein) = 0.012 86400*second^-1; K_Kidney_Plasma (Transfer from kidney to plasma) = 1e-05 86400*second^-1
Increase_Cd_Urine (Temporal factor increasing Cd elimination in urine) = 1.1e-06 86400*second^-1; K_Plasma_RBC (Transfer from plasma to red blood cells) = 0.04 86400*second^-1; K_Metallothionein_Kidney_U30 (Transfer from metallothionein to kidney (age < 30)) = 0.95 86400*second^-1; K_Kidney_Urine_U30 (Transfer from kidney to urine (age < 30)) = 0.00014 86400*second^-1